Reaction: Thiamine diphosphate + PDHc E1 <-> Enzyme-ligand complex (SABIO-RK)

Escherichia coli: pyruvate dehydrogenase (acetyl-transferring) (EC 1.2.4.1), aceE (P0AFG8). Source: Inhibition of the Escherichia coli pyruvate dehydrogenase complex E1 subunit and its tyrosine 177 variants by thiamin 2-thiazolone and thiamin 2-thiothiazolone diphosphates. Evidence for reversible tight-binding inhibition (PMID 11583990).
  Thiamine diphosphate + PDHc E1 => Enzyme-ligand complex; concentration(PDHc E1) 2.5e-07 M, Kd(Thiamine diphosphate) 1.84e-06 ± 2.7e-07 M
  Thiamine diphosphate + PDHc E1 => Enzyme-ligand complex; Kd(Thiamine diphosphate) 2.01e-06 ± 6.1e-07 M, concentration(PDHc E1) 2.5e-07 M
  Thiamine diphosphate + PDHc E1 => Enzyme-ligand complex; concentration(PDHc E1) 2.5e-07 M, Kd(Thiamine diphosphate) 3.87e-06 ± 2.4e-07 M